# tRNA(Tyr)
Type: small molecule
Organism: Homo sapiens
Identifier: CHEBI:29182

Curated causal relations that act on it:
1. Nucleolar ribonuclease P complex (complex: RPP25, RPP40, POP7, RPP14, POP4, RPP38, RPP30, RPP21, POP1, POP5) up-regulates the quantity of tRNA(Tyr) (small molecule) by chemical modification.
  Evidence (PMID 30454648; Homo sapiens): Ribonuclease (RNase) P is a ubiquitous ribozyme that cleaves the 5' leader from precursor tRNAs. Here, we report cryo-electron microscopy structures of the human nuclear RNase P alone and in complex with tRNAVal. Human RNase P is a large ribonucleoprotein complex that contains 10 protein components and one catalytic RNA.
2. RNA Polymerase III (complex: POLR3A, POLR1C, POLR3G, CRCP, POLR3D, POLR1D, POLR2E, POLR2H, POLR2K, POLR2F, POLR2L, POLR3C, POLR3F, POLR3E, POLR3B, POLR3K, POLR3H) up-regulates the quantity of tRNA(Tyr) (small molecule) by chemical modification.
  Evidence (PMID 27911719; Homo sapiens): RNAPIII is specialized for transcription of short, abundant nonprotein-coding RNA transcripts. In addition to all tRNAs, RNAPIII transcribes the 5S rRNA and other essential RNAs, including the U6 small nuclear RNA (snRNA), the snR52 small nucleolar RNA and the RNA components of the signal recognition particle (SRP1) and RNase P (RPR1)
3. YARS1 (Tyrosine--tRNA ligase, cytoplasmic) down-regulates the quantity of tRNA(Tyr) (small molecule) by chemical modification.
  Evidence (PMID 16429158; Homo sapiens): YARS (also known as TyrRS) catalyzes the aminoacylation of tRNATyr with tyrosine by a two-step mechanism. Tyrosine is first activated by ATP to form tyrosyl-adenylate and is then transferred to tRNATyr